3-hydroxy-dihomo gamma linolenoyl [acp] (cpd22063) in ModelSEED biochemistry

formula C34H58N3O10PR2S, charge 0; SMILES *[NH2+][C@@H](COP(=O)([O-])OCC(C)(C)[C@@H](O)C(=O)NCCC(=O)NCCSC(=O)C[C@H](O)CCCC/C=C\C/C=C\C/C=C\CCCCC)C(*)=O

Synonyms: 3-hydroxy-gammalinolenoyl-acp

MetaCyc 3-hydroxy-gammalinolenoyl-acp

Formed in:
- H+ + 3-oxo-dihomo gamma linolenoyl-[acp] + NADH-P-OR-NOP <=> 3-hydroxy-dihomo gamma linolenoyl [acp] + NAD-P-OR-NOP (rxn23280, EC 1.1.1.100)
Consumed in:
- 3-hydroxy-dihomo gamma linolenoyl [acp] <=> H2O + dihomo gamma linolenoyl-2-enoyl [acp] (rxn23281, EC 4.2.1.-)